A KEGG ortholog group

Pathways:
Integrin signaling (map04518)

Functional classification:
KEGG Orthology (KO) > Brite Hierarchies > Protein families: signaling and cellular processes > Domain-containing proteins not elsewhere classified
Domain-containing proteins not elsewhere classified > Pleckstrin homology (PH) domain-containing proteins > Other PH domain-containing proteins

Name of this ortholog: kindlin 2
KEGG ortholog K17083
Symbol: FERMT2, KIND2

Genes in model organisms:
Homo sapiens (human): FERMT2
Mus musculus (house mouse): Fermt2
Drosophila melanogaster (fruit fly): Fit1, Fit2
Caenorhabditis elegans (nematode): unc-112
Rattus norvegicus (rat): Fermt2
Danio rerio (zebrafish): fermt2

References:
Tu Y et al. Migfilin and Mig-2 link focal adhesions to filamin and the actin cytoskeleton and function in cell shape modulation. Cell 113:37-47 (2003) PMID:12679033
